Pathway figure: Opportunistic intruders: how viruses orchestrate ER functions to infect cells
Paper: Opportunistic intruders: how viruses orchestrate ER functions to infect cells. Madhu Sudhan Ravindran, et al. Nat Rev Microbiol. ;14(7):407-420. PMC5272919, F2
Automatic matches of the figure's words to Homo sapiens gene names (unchecked): DNAJB14, DNAJB12, DNAJC18, SGTA

Caption: a | Entry-associated disassembly. Viruses must disassemble their capsid to release their genome. Members of the Polyomaviridae disassemble their capsid by co-opting components of the endoplasmic reticulum (ER)-associated degradation (ERAD) pathway. To cause infection, polyomaviruses undergo receptor-mediated endocytosis and traffic to the ER (step 1). Once at the ER, they use protein disulfide isomerase (PDI)-family members to isomerize and reduce viral disulfide bonds (step 2). These events partially disassemble the virus particles to form hydrophobic viruses that engage binding immunoglobulin protein (BiP) through the activity of ER DNAJ domain-containing protein 3 (ERDJ3; step 3). 170 kDa glucose-regulated protein (GRP170) then releases polyomavirus from BiP, enabling the hydrophobic virus to insert into the ER membrane (step 4). The membrane-inserted virus reorganizes selective ER membrane proteins (B cell receptor-associated protein 31 (BAP31) and the J proteins DNAJ homologue subfamily B member 12 (DNAJB12), DNAJB14 and DNAJ C18) in the lipid bilayer to form foci (step 5). The membrane-attached cytosolic extraction machinery (heat shock cognate protein 70 (HSC70)–heat shock protein 105 (HSP105)–small glutamine-rich tetratricopeptide repeat-containing protein-α (SGTA)) then ejects the virus from the foci into the cytosol in a reaction that simultaneously disassembles the virus (step 6). Cytosolic disassembly enables the resulting core virus particle to move into the nucleus to cause infection. b | Genome translation. Some viruses exploit the ER-associated biosynthetic machinery to translate their genetic code in two ways: the translation of viral structural proteins that are incorporated into virions (for example, the envelope glycoprotein of HIV and haemagglutinin of influenza A virus (IAV)) and the translation of viral non-structural proteins that promote the subsequent viral replication step. This is evident during translation of the positive-sense RNA ((+)RNA) genome of viruses in the Flaviviridae (hepatitis C virus (HCV), dengue virus (DENV) and West Nile virus WNV) and Coronaviridae (severe acute respiratory syndrome coronavirus (SARS-CoV)) families, in which the newly synthesized replication proteins target to sites of virus replication on the ER (or ER-derived) membrane compartments in preparation for replication. At these sites, the physical architecture of the ER membrane effectively acts as a scaffold to recruit the viral replication proteins.
